(R)-2-Methylmalate + CO2 <=> Parapyruvate + H2O
KEGG reaction R03995

Equation
(R)-2-Methylmalate + CO2 <=> Parapyruvate + H2O

Compounds
H2O (C00001, H2O)
CO2 (C00011, CO2)
(R)-2-Methylmalate (C02612, C5H8O5)
Parapyruvate (C06033, C6H8O6)

Substrate-product pairs
(R)-2-Methylmalate / Parapyruvate (RC00866)

Pathways
C5-Branched dibasic acid metabolism (map00660)
Metabolic pathways (map01100)

Comment
unclear reaction
